# 3,4-dihydroxy 2-butanone 4-phosphate synthase (Monofunctional riboflavin biosynthesis protein RIBA 2, chloroplastic, RIBA2, UniProt Q6NLQ7)

Organism: Arabidopsis thaliana
Cofactors: Magnesium
EC: 4.1.99.12

## Function
Involved in riboflavin biosynthesis. Catalyzes the conversion of D-ribulose 5-phosphate to formate and 3,4-dihydroxy-2-butanone 4-phosphate. RIBA2 and RIBA3 together are not able to complement the loss of function of RIBA1.

## Reactions catalysed
D-Ribulose 5-phosphate => L-3,4-Dihydroxybutan-2-one 4-phosphate + Formic acid